Reactions and enzymes of one metabolic pathway
1. (2E,6E)-farnesyl diphosphate + isopentenyl diphosphate = diphosphate + geranylgeranyl diphosphate
   enzyme:  (EC 2.5.1); geranylgeranyl diphosphate synthase (EC 2.5.1.29) [Homo sapiens GGPS1; Mus musculus Ggps1; Saccharomyces cerevisiae S288C BTS1; Arabidopsis thaliana GGPPS1, GGPPS2, GGPP3, GGPP4, GGPP6, At2g18620, At3g14510, GGPPS9, At3g20160, At3g29430, At3g32040, SPS1]
   note: natural substrates
   ids: KEGG R02061,R05555; MetaCyc FARNESYLTRANSTRANSFERASE-RXN,RXN0-5180; SABIO-RK 2078; BRENDA BR47565
2. geranylgeranyl diphosphate + isopentenyl diphosphate = (2E,6E,10E,14E)-geranylfarnesyl diphosphate + diphosphate
   enzyme: geranylfarnesyl diphosphate synthase (EC 2.5.1.81); trifunctional (all-E)-isoprenyl diphospate synthase (EC 2.5.1.B41)
   note: natural substrates
   ids: KEGG R07475; MetaCyc RXN-8813; BRENDA BR48628
3. (2E,6E,10E,14E)-geranylfarnesyl diphosphate + H2O = ophiobolin F + diphosphate
   enzyme: ophiobolin F synthase (EC 4.2.3.145)
   note: natural substrates
   ids: MetaCyc RXN-15427; BRENDA BR51059
Gene names in square brackets are Swiss-Prot proteins with that EC number.

Pathway: ophiobolin F biosynthesis (MetaCyc pathway; reactions matched in BKMS-react)